Betaine biosynthesis via choline pathway in Pseudomonas putida (strain W619)

Class: Amine and polyamine biosynthesis

Sub-pathway: betaine from betaine aldehyde
Step 1 of 1: Betaine aldehyde dehydrogenase, gene betB (PputW619_0402), UniProt B1J2K9, EC 1.2.1.8
  betaine aldehyde + NAD(+) + H2O => glycine betaine + NADH + 2 H(+) [RHEA:15305]
  Cofactors: K(+)
  Evidence for the pathway: by sequence model
